Kinetic measurements of one enzymatic reaction
Homo sapiens: methylmalonyl-CoA mutase (EC 5.4.99.2).
  - forward direction; rate law Michaelis-Menten; pH 7.4, 37 °C; concentration(2-Methylmalonyl-CoA) 0.0003 to 0.01 M, concentration(unknown compound) 2.317e-08 to 2.317e-07 katal l^-1, Km(2-Methylmalonyl-CoA) 0.003 M
  - forward direction; pH 7.3; Vmax 1.833e-07 M s^-1 g^-1, concentration(Coenzyme B12) 4.2e-05 M, concentration(2-Methylmalonyl-CoA) 7.5e-06 to 6e-05 M, concentration(unknown compound) 1.1 to 1.7 mg/ml, Km(2-Methylmalonyl-CoA) 0.00056 M
  - forward direction; pH 7.3; concentration(2-Methylmalonyl-CoA) 7.5e-06 to 6e-05 M, Vmax 2.083e-07 M s^-1 g^-1, concentration(unknown compound) 1.1 to 1.7 mg/ml, Km(2-Methylmalonyl-CoA) 0.00068 M, concentration(Coenzyme B12) 4.2e-05 M
Homo sapiens: methylmalonyl-CoA mutase (EC 5.4.99.2), MMUT (P22033). Source: Functional characterization and categorization of missense mutations that cause methylmalonyl-CoA mutase (MUT) deficiency (PMID 25125334).
  - forward direction; cofactor Coenzyme B12; recombinant; pH 7.4, 37 °C; concentration(2-Methylmalonyl-CoA) 0.001 M, Km(Coenzyme B12) 4.74e-09 M, concentration(unknown compound) 1 to 2 mg/ml, concentration(Coenzyme B12) 2.5e-09 to 5e-05 M, specific enz. activity 3.367e-07 mol s^-1 g^-1
  - forward direction; cofactor Coenzyme B12
Homo sapiens: methylmalonyl-CoA mutase (EC 5.4.99.2), MMUT (P22033). Source: Subcellular distribution of methylmalonyl CoA carbonylmutase in human liver extracts (PMID 4356662).
  - forward direction; tissue liver; cofactor Coenzyme B12; pH 7.3; concentration(Coenzyme B12) 4.2e-05 M, concentration(2-Methylmalonyl-CoA) 7.5e-06 to 6e-05 M, Vmax 1.667e-07 M s^-1 g^-1, concentration(unknown compound) 1.1 to 1.7 mg/ml, Km(2-Methylmalonyl-CoA) 0.00054 M
  - forward direction; tissue liver; cofactor Coenzyme B12; pH 7.3; concentration(2-Methylmalonyl-CoA) 7.5e-06 to 6e-05 M, concentration(Coenzyme B12) 4.2e-05 M, concentration(unknown compound) 1.1 to 1.7 mg/ml, Vmax 9.667e-08 M s^-1 g^-1, Km(2-Methylmalonyl-CoA) 0.00054 M
  - forward direction; tissue liver; cofactor Coenzyme B12; pH 7.3; Km(2-Methylmalonyl-CoA) 0.00082 M, concentration(unknown compound) 1.1 to 1.7 mg/ml, concentration(Coenzyme B12) 4.2e-05 M, concentration(2-Methylmalonyl-CoA) 7.5e-06 to 6e-05 M, Vmax 1.517e-07 M s^-1 g^-1
  - forward direction; tissue liver; cofactor Coenzyme B12; pH 7.3; Km(2-Methylmalonyl-CoA) 0.00072 M, concentration(unknown compound) 1.1 to 1.7 mg/ml, Vmax 2.133e-07 M s^-1 g^-1, concentration(2-Methylmalonyl-CoA) 7.5e-06 to 6e-05 M, concentration(Coenzyme B12) 4.2e-05 M
  - forward direction; tissue liver; cofactor Coenzyme B12; pH 7.3; Km(2-Methylmalonyl-CoA) 0.00041 M, Vmax 1.583e-07 M s^-1 g^-1, concentration(Coenzyme B12) 4.2e-05 M, concentration(unknown compound) 1.1 to 1.7 mg/ml, concentration(2-Methylmalonyl-CoA) 7.5e-06 to 6e-05 M
  - forward direction; tissue liver; cofactor Coenzyme B12; pH 7.3; concentration(Coenzyme B12) 4.2e-05 M, Km(2-Methylmalonyl-CoA) 0.00028 M, Vmax 6.333e-08 M s^-1 g^-1, concentration(unknown compound) 1.1 to 1.7 mg/ml, concentration(2-Methylmalonyl-CoA) 7.5e-06 to 6e-05 M
  - forward direction; tissue liver; cofactor Coenzyme B12; pH 7.3; Vmax 1.083e-07 M s^-1 g^-1, concentration(unknown compound) 1.1 to 1.7 mg/ml, concentration(Coenzyme B12) 4.2e-05 M, concentration(2-Methylmalonyl-CoA) 7.5e-06 to 6e-05 M, Km(2-Methylmalonyl-CoA) 0.00033 M
Homo sapiens: methylmalonyl-CoA mutase (EC 5.4.99.2), MMUT (P22033). Source: Inhibition of the human methylmalonyl-CoA mutase by various CoA-esters (PMID 7989334).
  - forward direction; rate law Michaelis-Menten; recombinant; pH 7.5, 30 °C; Km(2-Methylmalonyl-CoA) 6e-05 ± 9e-06 M, Vmax 0.0009883 ± 2.5e-05 mol s^-1 g^-1, concentration(2-Methylmalonyl-CoA) 3e-05 to 0.0003 M, kcat 150 s^-1
  - forward direction; rate law Michaelis-Menten; recombinant; pH 7.5, 37 °C; Km(2-Methylmalonyl-CoA) 6e-05 ± 9e-06 M, Vmax 0.001917 ± 5e-05 mol s^-1 g^-1, kcat 283.3 s^-1, concentration(2-Methylmalonyl-CoA) 3e-05 to 0.0003 M
  - forward direction; inhibited by Ethylmalonyl-CoA; rate law Mixed inhibition; recombinant; pH 7.5, 30 °C; concentration(Ethylmalonyl-CoA) 0 to 0.003 M, Ki(Ethylmalonyl-CoA) 0.0027 ± 0.0007 M, Km(2-Methylmalonyl-CoA) 0.0006 ± 9e-06 M, Ki(Ethylmalonyl-CoA) 0.00058 ± 0.00016 M, concentration(2-Methylmalonyl-CoA) 4e-08 to 1e-06 M, Vmax 0.0009883 ± 2.5e-05 mol s^-1 g^-1
  - forward direction; inhibited by Cyclopropylcarbonyl-CoA carboxylate; rate law Mixed inhibition; recombinant; pH 7.5, 30 °C; Ki(Cyclopropylcarbonyl-CoA carboxylate) 0.00023 ± 4e-05 M, concentration(Cyclopropylcarbonyl-CoA carboxylate) 0 to 0.003 M, concentration(2-Methylmalonyl-CoA) 4e-08 to 1e-06 M, Ki(Cyclopropylcarbonyl-CoA carboxylate) 0.0026 ± 0.00066 M, Km(2-Methylmalonyl-CoA) 0.0006 ± 9e-06 M, Vmax 0.0009883 ± 2.5e-05 mol s^-1 g^-1
  - forward direction; inhibited by Methylenecyclopropylacetyl-CoA; cofactor Coenzyme B12; rate law Mixed inhibition; recombinant; pH 7.5, 30 °C; Km(2-Methylmalonyl-CoA) 0.0006 ± 9e-06 M, Vmax 0.0009883 ± 2.5e-05 mol s^-1 g^-1, Ki(Methylenecyclopropylacetyl-CoA) 0.00047 ± 0.00012 M, concentration(Methylenecyclopropylacetyl-CoA) 0 to 0.003 M, concentration(2-Methylmalonyl-CoA) 4e-08 to 1e-06 M, Ki(Methylenecyclopropylacetyl-CoA) 0.002 ± 0.00034 M

Reaction: 2-Methylmalonyl-CoA <-> Succinyl-CoA (SABIO-RK)